A compound

Properties
* Formula: C5H6O2SR(R1)

Reactions
* Ultra-long-chain mono-unsaturated acyl-[acyl-carrier protein] + Malonyl-[acyl-carrier protein] <=> this compound + CO2 + Acyl-carrier protein (R13266, EC 2.3.1.293)
* Ultra-long-chain mono-unsaturated (3R)-3-hydroxyacyl-[acyl-carrier protein] + NADP+ <=> this compound + NADPH + H+ (R13267, EC 1.1.1.-)

Pathways
* Mycolic acid biosynthesis (map00074)
* Metabolic pathways (map01100)
* Biosynthesis of secondary metabolites (map01110)

Modules
* Meromycolic acid biosynthesis, initiation and elongation FAS II (KasA) (M00885)
* Meromycolic acid biosynthesis, initiation and elongation FAS II (KasA and KasB) (M00886)

The compound described above: Ultra-long-chain mono-unsaturated 3-oxo-fatty acyl-[acyl-carrier protein]
KEGG compound C22866
Also called: Ultra-long-chain mono-unsaturated 3-oxo-fatty acyl-[acp]; Ultra-long-chain mono-unsaturated 3-oxoacyl-[acp]

Comment
* Generic compound in reaction hierarchy
* S-R = acyl-carrier protein
* R1 = mono-unsaturated ultra-long-chain

Cross-references
* PubChem: 497620218
